MNXR186360: branched-dextran exo-1,2-alpha-glucosidase

Reaction: D-glucose (MNXM1364061) = DEXTRAN (MNXM733429) + H2O (WATER)
Not balanced or not checked.
Compounds:
- D-glucose (MNXM1364061; chebi:4167), C6H12O6, charge 0, SMILES OC[C@H]1OC(O)[C@H](O)[C@@H](O)[C@@H]1O
- DEXTRAN (MNXM733429; seedM:cpd26850), C54H90O46*2, charge 0, SMILES [*]OC[C@H]1O[C@H](OC[C@H]2OC(OC[C@H]3O[C@H](OC[C@H]4O[C@H](OC[C@H]5O[C@H](OC[C@H]6O[C@H](O[*])[C@H](O)[C@@H](O)[C@@H]6O)[C@H](O)[C@@H](O[C@H]6O[C@H](CO[C@H]7O[C@H](CO)[C@@H](O)[C@H](O)[C@H]7O)[C@@H](O)[C@H](O)[C@H]6O)[C@@H]5O)[C@H](O)[C@@H](O)[C@@H]4O)[C@H](O)[C@@H](O)[C@@H]3O[C@H]3O[C@H](CO)[C@@H](O)[C@H](O)[C@H]3O)[C@H](O)[C@@H](O)[C@@H]2O)[C@H](O)[C@@H](O)[C@@H]1O
- H2O (WATER; mnx:WATER), H2O, charge 0, SMILES [H]O[H]
EC numbers: 3.2.1.115 (branched-dextran exo-1,2-alpha-glucosidase)

The same reaction in each source database:
- ModelSEED rxn45549: H2O + DEXTRAN = D-Glucose
